# small nucleolar RNA SNORA11
KEGG ortholog K14925
Symbol: SNORA11

## Functional classification
* KEGG Orthology (KO) > Brite Hierarchies > Protein families: genetic information processing > Ribosome biogenesis
* KEGG Orthology (KO) > Brite Hierarchies > RNA family > Non-coding RNAs
* Ribosome biogenesis > Related small nucleolar RNAs > Box H/ACA snoRNAs > SnoRNAs involved in processing reactions
* Non-coding RNAs > Small nucleolar RNA

## Genes in model organisms
* Homo sapiens (human): SNORA11B, SNORA11C, SNORA11D, SNORA11E, SNORA11G, SNORA11F, 124900187, 124900353, 124900370, 124900474, 124900475, SNORA11
* Mus musculus (house mouse): Gm22488, Gm24907, Gm24595, Gm22676
* Rattus norvegicus (rat): Snora11g, 120100477, Snora11f

## References
* Chen S et al. SIRT7-dependent deacetylation of the U3-55k protein controls pre-rRNA processing. Nat Commun 7:10734 (2016) PMID:26867678
